Methanogenesis from CO(2) in Methanocaldococcus jannaschii (strain ATCC 43067 / DSM 2661 / JAL-1 / JCM 10045 / NBRC 100440) (Methanococcus jannaschii)

Class: One-carbon metabolism

Sub-pathway: 5,10-methenyl-5,6,7,8-tetrahydromethanopterin from CO(2)
Step 1 of 3: Tungsten-containing formylmethanofuran dehydrogenase 2 subunit B, gene fwdB (MJ1194), UniProt P61154, EC 1.2.7.12
  N-formylmethanofuran + 2 oxidized [2Fe-2S]-[ferredoxin] + H2O = methanofuran + 2 reduced [2Fe-2S]-[ferredoxin] + CO2 + H(+) [RHEA:19841]
  Cofactors: W-bis(molybdopterin guanine dinucleotide)
  Function: Catalyzes the reversible oxidation of CO(2) and methanofuran (MFR) to N-formylmethanofuran (CHO-MFR). This enzyme is oxygen-labile.
Step 1 of 3: Tungsten-containing formylmethanofuran dehydrogenase 2 subunit C, gene fwdC (MJ1171), UniProt Q58571, EC 1.2.7.12
  N-formylmethanofuran + 2 oxidized [2Fe-2S]-[ferredoxin] + H2O = methanofuran + 2 reduced [2Fe-2S]-[ferredoxin] + CO2 + H(+) [RHEA:19841]
Step 2 of 3: Formylmethanofuran--tetrahydromethanopterin formyltransferase, gene ftr (MJ0318), UniProt Q57766, EC 2.3.1.101
  N-formylmethanofuran + 5,6,7,8-tetrahydromethanopterin + H(+) = N(5)-formyl-5,6,7,8-tetrahydromethanopterin + methanofuran [RHEA:18061]
  Location: Cytoplasm
  Evidence for the pathway: by sequence model
Step 3 of 3: Methenyltetrahydromethanopterin cyclohydrolase, gene mch (MJ1636), UniProt Q59030, EC 3.5.4.27
  5,10-methenyl-5,6,7,8-tetrahydromethanopterin + H2O = N(5)-formyl-5,6,7,8-tetrahydromethanopterin + H(+) [RHEA:19053]
  Location: Cytoplasm

Sub-pathway: 5,10-methylene-5,6,7,8-tetrahydromethanopterin from 5,10-methenyl-5,6,7,8-tetrahydromethanopterin (coenzyme F420 route)
Step 1 of 1: F420-dependent methylenetetrahydromethanopterin dehydrogenase, gene mtd (MJ1035), UniProt Q58441, EC 1.5.98.1
  5,10-methylenetetrahydromethanopterin + oxidized coenzyme F420-(gamma-L-Glu)(n) + 2 H(+) = 5,10-methenyl-5,6,7,8-tetrahydromethanopterin + reduced coenzyme F420-(gamma-L-Glu)(n) [RHEA:16721]

Sub-pathway: 5,10-methylene-5,6,7,8-tetrahydromethanopterin from 5,10-methenyl-5,6,7,8-tetrahydromethanopterin (hydrogen route)
Step 1 of 1: 5,10-methenyltetrahydromethanopterin hydrogenase, gene hmd (MJ0784), UniProt Q58194, EC 1.12.98.2
  5,10-methenyl-5,6,7,8-tetrahydromethanopterin + H2 = 5,10-methylenetetrahydromethanopterin + H(+) [RHEA:20017]

Sub-pathway: methyl-coenzyme M from 5,10-methylene-5,6,7,8-tetrahydromethanopterin
Step 1 of 2: 5,10-methylenetetrahydromethanopterin reductase, gene mer (MJ1534), UniProt Q58929, EC 1.5.98.2
  5-methyl-5,6,7,8-tetrahydromethanopterin + oxidized coenzyme F420-(gamma-L-Glu)(n) + H(+) = 5,10-methylenetetrahydromethanopterin + reduced coenzyme F420-(gamma-L-Glu)(n) [RHEA:21144]
  Location: Cytoplasm
  Function: Catalyzes the reversible reduction of methylene-H(4)MPT to methyl-H(4)MPT.
  Evidence for the pathway: by sequence model
Step 2 of 2: Tetrahydromethanopterin S-methyltransferase subunit A, gene mtrA (MJ0851), UniProt Q58261, EC 7.2.1.4
  5-methyl-5,6,7,8-tetrahydromethanopterin + coenzyme M + 2 Na(+)(in) = 5,6,7,8-tetrahydromethanopterin + methyl-coenzyme M + 2 Na(+)(out) [RHEA:53492]
  Cofactors: 5-hydroxybenzimidazolylcob(I)amide
  Location: Cell membrane; Single-pass membrane protein
  Function: Part of a complex that catalyzes the formation of methyl-coenzyme M and tetrahydromethanopterin from coenzyme M and methyl-tetrahydromethanopterin. This is an energy-conserving, sodium-ion translocating step.
  Evidence for the pathway: by sequence model
Step 2 of 2: Tetrahydromethanopterin S-methyltransferase subunit B, gene mtrB (MJ0850), UniProt Q58260, EC 7.2.1.4
  5-methyl-5,6,7,8-tetrahydromethanopterin + coenzyme M + 2 Na(+)(in) = 5,6,7,8-tetrahydromethanopterin + methyl-coenzyme M + 2 Na(+)(out) [RHEA:53492]
  Location: Cell membrane; Single-pass membrane protein
Step 2 of 2: Tetrahydromethanopterin S-methyltransferase subunit C, gene mtrC (MJ0849), UniProt Q58259, EC 7.2.1.4
  5-methyl-5,6,7,8-tetrahydromethanopterin + coenzyme M + 2 Na(+)(in) = 5,6,7,8-tetrahydromethanopterin + methyl-coenzyme M + 2 Na(+)(out) [RHEA:53492]
  Location: Cell membrane; Multi-pass membrane protein
Step 2 of 2: Tetrahydromethanopterin S-methyltransferase subunit D, gene mtrD (MJ0848), UniProt Q58258, EC 7.2.1.4
  5-methyl-5,6,7,8-tetrahydromethanopterin + coenzyme M + 2 Na(+)(in) = 5,6,7,8-tetrahydromethanopterin + methyl-coenzyme M + 2 Na(+)(out) [RHEA:53492]
  Location: Cell membrane; Multi-pass membrane protein
  Function: Part of a complex that catalyzes the formation of methyl-coenzyme M and tetrahydromethanopterin from coenzyme M and methyl-tetrahydromethanopterin. This is an energy-conserving, sodium-ion translocating step.
Step 2 of 2: Tetrahydromethanopterin S-methyltransferase subunit E, gene mtrE (MJ0847), UniProt Q58257, EC 7.2.1.4
  5-methyl-5,6,7,8-tetrahydromethanopterin + coenzyme M + 2 Na(+)(in) = 5,6,7,8-tetrahydromethanopterin + methyl-coenzyme M + 2 Na(+)(out) [RHEA:53492]
  Location: Cell membrane; Multi-pass membrane protein
  Function: Part of a complex that catalyzes the formation of methyl-coenzyme M and tetrahydromethanopterin from coenzyme M and methyl-tetrahydromethanopterin. This is an energy-conserving, sodium-ion translocating step.
Step 2 of 2: Tetrahydromethanopterin S-methyltransferase subunit F, gene mtrF (MJ0852), UniProt Q58262, EC 7.2.1.4
  5-methyl-5,6,7,8-tetrahydromethanopterin + coenzyme M + 2 Na(+)(in) = 5,6,7,8-tetrahydromethanopterin + methyl-coenzyme M + 2 Na(+)(out) [RHEA:53492]
  Location: Cell membrane; Single-pass membrane protein
Step 2 of 2: Tetrahydromethanopterin S-methyltransferase subunit G, gene mtrG (MJ0853), UniProt Q58263, EC 7.2.1.4
  5-methyl-5,6,7,8-tetrahydromethanopterin + coenzyme M + 2 Na(+)(in) = 5,6,7,8-tetrahydromethanopterin + methyl-coenzyme M + 2 Na(+)(out) [RHEA:53492]
  Location: Cell membrane; Single-pass membrane protein
  Evidence for the pathway: by sequence model
Step 2 of 2: Tetrahydromethanopterin S-methyltransferase subunit H, gene mtrH (MJ0854), UniProt Q58264, EC 7.2.1.4
  5-methyl-5,6,7,8-tetrahydromethanopterin + coenzyme M + 2 Na(+)(in) = 5,6,7,8-tetrahydromethanopterin + methyl-coenzyme M + 2 Na(+)(out) [RHEA:53492]
  Function: Part of a complex that catalyzes the formation of methyl-coenzyme M and tetrahydromethanopterin from coenzyme M and methyl-tetrahydromethanopterin. This is an energy-conserving, sodium-ion translocating step. MtrH catalyzes the transfer of the methyl group from methyl-tetrahydromethanopterin to the corrinoid prosthetic group of MtrA.
  Evidence for the pathway: by sequence model
